Organism: Actinobacillus pleuropneumoniae serotype 3 (strain JL03)

Sub-pathway: precorrin-2 from uroporphyrinogen III
Step 1 of 1: Siroheme synthase, gene cysG (APJL_1886), UniProt B0BTC2, EC 2.1.1.107, 1.3.1.76, 4.99.1.4
  uroporphyrinogen III + 2 S-adenosyl-L-methionine = precorrin-2 + 2 S-adenosyl-L-homocysteine + H(+) [RHEA:32459]
  precorrin-2 + NAD(+) = sirohydrochlorin + NADH + 2 H(+) [RHEA:15613]
  siroheme + 2 H(+) = sirohydrochlorin + Fe(2+) [RHEA:24360]
  Function: Multifunctional enzyme that catalyzes the SAM-dependent methylations of uroporphyrinogen III at position C-2 and C-7 to form precorrin-2 via precorrin-1. Then it catalyzes the NAD-dependent ring dehydrogenation of precorrin-2 to yield sirohydrochlorin. Finally, it catalyzes the ferrochelation of sirohydrochlorin to yield siroheme.
  Evidence for the pathway: by sequence model

Sub-pathway: sirohydrochlorin from precorrin-2
Step 1 of 1: Siroheme synthase, gene cysG (APJL_1886), UniProt B0BTC2, EC 2.1.1.107, 1.3.1.76, 4.99.1.4
  uroporphyrinogen III + 2 S-adenosyl-L-methionine = precorrin-2 + 2 S-adenosyl-L-homocysteine + H(+) [RHEA:32459]
  precorrin-2 + NAD(+) = sirohydrochlorin + NADH + 2 H(+) [RHEA:15613]
  siroheme + 2 H(+) = sirohydrochlorin + Fe(2+) [RHEA:24360]
  Function: Multifunctional enzyme that catalyzes the SAM-dependent methylations of uroporphyrinogen III at position C-2 and C-7 to form precorrin-2 via precorrin-1. Then it catalyzes the NAD-dependent ring dehydrogenation of precorrin-2 to yield sirohydrochlorin. Finally, it catalyzes the ferrochelation of sirohydrochlorin to yield siroheme.
  Evidence for the pathway: by sequence model

Pathway: adenosylcobalamin biosynthesis (cofactor biosynthesis) in Actinobacillus pleuropneumoniae serotype 3 (strain JL03).
